Ddx18: innate immunity interactions
Curated in InnateDB. Organism: Mus musculus.

- Eed interacts with Ddx18 (physical association). coimmunoprecipitation, stem cell, embryo, PMID 24457600; affinity chromatography technology, PMID 24457600